# CTGF/Hcs24-actin(beta/gamma) complex

Organism: Homo sapiens
Source: CORUM
Cell line: HCS-2/8 cells
Purification: affinity chromatography technology; coimmunoprecipitation
Reference: PMID 12470643

The authors suggest that binding of CTGF/Hcs24 to actin in chondrocytes may play some important roles in the regulation of cytoskeletal organization and of the cell cycle.

Subunits (3):
- ACTB (actin beta): Actin, cytoplasmic 1
- ACTG1 (actin gamma 1): Actin, cytoplasmic 2
- CCN2 (cellular communication network factor 2): CCN family member 2

Functions: cytoplasm; actin filament organization; actin cytoskeleton organization; cartilage development
